MAVS regulates metabolic reprogramming and immune signaling in response to RNA virus infection
The diverse interaction of metabolism, immune response, and viral pathogens. Toshio Kanno, et al. Front Immunol. 2025;16(NA). PMC12339340, F5

MAVS regulates metabolic reprogramming and immune signaling in response to RNA virus infection. Left panel: RIG-I and MDA5 detect viral ssRNA or dsRNA and activate mitochondrial antiviral-signaling protein (MAVS). MAVS localized to peroxisomes induces a metabolic shift toward the pentose phosphate pathway (PPP), promoting IFN-λ (type III interferon) production. In contrast, MAVS at mitochondria-associated ER membranes (MAMs) activates the hexosamine biosynthetic pathway (HBP), enhancing IFN-I responses. Peroxisomal MAVS interacts with glucose-6-phosphate dehydrogenase (G6PD) and recruits TRAF6 and IRF1 to form a signaling complex. MAM-localized MAVS engages GFPT2 and assembles a complex involving TRAF6 and TRAF2. Right panel: MAVS signaling is modulated by post-translational modifications. Palmitoylation by ZDHHC24 promotes MAVS activation, whereas APT2-mediated depalmitoylation acts as a negative regulator. Additionally, O-GlcNAcylation at serine 366 by O-GlcNAc transferase (OGT), utilizing UDP-GlcNAc from the HBP, promotes K63-linked ubiquitination and sustains MAVS activation

Text mining of the figure suggests these Homo sapiens genes: MAVS, ZDHHC24, TRAF6, PALM, GFPT2, IRF1, OGT, TRAF2
